bHLH-regulated routes in anther development in rice and Arabidopsis
bHLH-regulated routes in anther development in rice and Arabidopsis. Francieli Ortolan, et al. Genet Mol Biol. 2023;46(3 Suppl 1):e20230171. PMC10875983, F2

Proposed model for bHLH regulatory pathway of anther development in rice. The top panel illustrates the regulatory network primarily active during the meiotic phase of anther development, with a predominant role of bHLH transcription factors. In contrast, the bottom panel depicts the regulatory pathway during the microspore maturation phase, highlighting genes directly associated with tapetum programmed cell death (PCD) and pollen wall formation. Lines indicate direct regulation, while dashed lines indicate possible regulation. Arrows indicate induction while dashes indicate repression. Taper lines indicate the product of the expression. The color of the boxes in the legend, as well as the color and shape of the protein are the same between the orthologs in Arabidopsis in . UDT1: UNDEVELOPED TAPETUM1; TDF1: DEFECTIVE IN TAPETAL DEVELOPMENT AND FUNCTION1; TIP2: bHLH142/TDR INTERACTING PROTEIN2; GAMYB: GIBBERELLIN MYB GENE; TDR: TAPETUM DEGENERATION RETARDATION; EAT1: ETERNAL TAPETUM1; OsCP1: CYSTEINE PROTEASE1; OsADF: ANTHER DEVELOPMENT F-BOX; OsC6: CYSTEINE PROTEASE6; TIP3: TDR INTERACTING PROTEIN3; OsMS1: MALE STERILITY1; OsCYP703A3/OsCYP704B2: CYTOCHROME P450 MEMBERS; OsPKS1: POLYKETIDE SYNTHASE1; OsPKS2: POLYKETIDE SYNTHASE2; OsDPW: DEFECTIVE POLLEN WALL; OsABCG15: ABC TRANSPORTER G15; OsAP25: ASPARTIC PROTEASE25; OsAP37: ASPARTIC PROTEASE37; OsLTPL94: NON-SPECIFIC LIPID TRANSFER PROTEIN94; 24-PHAS: 24-NUCLEOTIDE PHASED SECONDARY SMALL INTERFERING RNAS; DCL5: DICER-LIKE5.
